Organism: Homo sapiens

Regulation collected from pathway and interaction resources:
1. ATF2 (Cyclic AMP-dependent transcription factor ATF-2) induces transcription of [this gene product] [ExTRI, NTNU.Curated, SIGNOR; PMID 24269672]
2. Binding partners, no direction known: IRAK1 [HINT, InnateDB; PMID 21903422, 32707033]

Intercellular roles and location: intracellular

Target: YTHDC2
Identifier: Q9H6S0
Protein name: 3'-5' RNA helicase YTHDC2